Candidate Homo sapiens genes, from OCR of the figure and alias matching: PPARGC1A, SIRT1, DOT1L, LEF1

Caption: Upon Wnt signalling activation, DOT1L-containing complexes bind Wnt target gene chromatin. DOT1L interacts with SIRT1 and inhibits its function, preventing Wnt pathway hyper-activation. When Wnt signalling is activated in the absence of DOT1L function, high SIRT1 activity mediates the recruitment of transcriptional activators to LEF1 and TCF1 genes. High Wnt signalling leads to deleterious downstream effects and loss of cartilage homeostasis.
Paper: DOT1L safeguards cartilage homeostasis and protects against osteoarthritis. Silvia Monteagudo, et al. Nat Commun. 2017;8:15889. PMC5481839, F6
Pathway figure: DOT1L safeguards cartilage homeostasis and protects against osteoarthritis
